MNXR200574: hydrogen:quinone oxidoreductase

Reaction: PMF (MNXM01) [side 1] + H2 (MNXM1108018) [side 2] + a menaquinone (MNXM732747) [side 1] = PMF (MNXM01) [side 2] + a menaquinol (MNXM736185) [side 1]
Not balanced or not checked. Transport between compartments.
Compounds:
- PMF (MNXM01; mnx:PMF), H, charge 1, SMILES [H+]
- H2 (MNXM1108018; chebi:18276), H2, charge 0, SMILES [H][H]
- a menaquinone (MNXM732747; metacycM:Menaquinones), C16H15O2*, charge 0, SMILES [*]C/C(C)=C/CC1=C(C)C(=O)C2=CC=CC=C2C1=O
- a menaquinol (MNXM736185; metacycM:Menaquinols), C16H17O2*, charge 0, SMILES [*]C/C(C)=C/CC1=C(C)C(O)=C2C=CC=CC2=C1O
EC numbers: 1.12.5.1 (hydrogen:quinone oxidoreductase)

The same reaction in each source database:
- MetaCyc RXN0-7399: H+ [inside] + a menaquinone [inside] + H2 [outside] => H+ [outside] + a menaquinol [inside]
